Kinetic measurements of one enzymatic reaction (part 3 of 3)
Lactobacillus casei: thymidylate synthase (EC 2.1.1.45), thyA (P00469). Source: Role of the conserved tryptophan 82 of Lactobacillus casei thymidylate synthase (PMID 9383465).
  dUMP + 5,10-Methylenetetrahydrofolate => Dihydrofolate + dTMP; rate law Michaelis-Menten; recombinant; pH 7.4, 22 °C; concentration(unknown compound) 1.5e-06 M, kcat/Km(5,10-Methylenetetrahydrofolate) 3.9e+05 M^-1 s^-1, concentration(5,10-Methylenetetrahydrofolate) 0 to 0.0001 M, concentration(dUMP) 0.0001 M, kcat 5.5 s^-1, Km(5,10-Methylenetetrahydrofolate) 1.4e-05 M
  dUMP + 5,10-Methylenetetrahydrofolate => Dihydrofolate + dTMP; concentration(5,10-Methylenetetrahydrofolate) 0 to 0.0001 M, kcat/Km(5,10-Methylenetetrahydrofolate) 1.6e+04 M^-1 s^-1, Km(5,10-Methylenetetrahydrofolate) 2.8e-05 M, concentration(Enzyme) 1.5e-06 M, kcat 0.46 s^-1, concentration(dUMP) 0.0001 M
  dUMP + 5,10-Methylenetetrahydrofolate => Dihydrofolate + dTMP; concentration(Enzyme) 1.5e-06 M, kcat 0.28 s^-1, concentration(5,10-Methylenetetrahydrofolate) 0 to 0.0001 M, concentration(dUMP) 0.0001 M, kcat/Km(5,10-Methylenetetrahydrofolate) 6100 M^-1 s^-1, Km(5,10-Methylenetetrahydrofolate) 4.6e-05 M
  5,10-Methylenetetrahydrofolate + dUMP => Dihydrofolate + dTMP; kcat 0.034 s^-1, kcat/Km(5,10-Methylenetetrahydrofolate) 770 M^-1 s^-1, Km(5,10-Methylenetetrahydrofolate) 4.4e-05 M, concentration(5,10-Methylenetetrahydrofolate) 0 to 0.0001 M, concentration(dUMP) 0.0001 M, concentration(Enzyme) 1.5e-06 M
  dUMP + 5,10-Methylenetetrahydrofolate => Dihydrofolate + dTMP; kcat 0.045 s^-1, kcat/Km(5,10-Methylenetetrahydrofolate) 460 M^-1 s^-1, concentration(dUMP) 0.0003 M, concentration(5,10-Methylenetetrahydrofolate) 0 to 0.0002 M, concentration(Enzyme) 3.6e-06 M, Km(5,10-Methylenetetrahydrofolate) 9.8e-05 M
  5,10-Methylenetetrahydrofolate + dUMP => dTMP + Dihydrofolate; concentration(5,10-Methylenetetrahydrofolate) 0 to 0.0002 M, concentration(dUMP) 0.0003 M, concentration(Enzyme) 3.6e-06 M, Km(5,10-Methylenetetrahydrofolate) 0.000372 M, kcat/Km(5,10-Methylenetetrahydrofolate) 150 M^-1 s^-1, kcat 0.054 s^-1
  dUMP + 5,10-Methylenetetrahydrofolate => dTMP + Dihydrofolate; concentration(dUMP) 0.0003 M, concentration(Enzyme) 3.6e-06 M, concentration(5,10-Methylenetetrahydrofolate) 0 to 0.0002 M, Km(5,10-Methylenetetrahydrofolate) 0.000201 M, kcat 0.078 s^-1, kcat/Km(5,10-Methylenetetrahydrofolate) 390 M^-1 s^-1
  dUMP + 5,10-Methylenetetrahydrofolate => Dihydrofolate + dTMP; concentration(dUMP) 0.0003 M, kcat/Km(5,10-Methylenetetrahydrofolate) 75 M^-1 s^-1, concentration(5,10-Methylenetetrahydrofolate) 0 to 0.0002 M, kcat 0.027 s^-1, Km(5,10-Methylenetetrahydrofolate) 0.000358 M, concentration(Enzyme) 3.6e-06 M
  5,10-Methylenetetrahydrofolate + dUMP => Dihydrofolate + dTMP; concentration(Enzyme) 3.6e-06 M, kcat/Km(5,10-Methylenetetrahydrofolate) 72 M^-1 s^-1, concentration(5,10-Methylenetetrahydrofolate) 0 to 0.0002 M, Km(5,10-Methylenetetrahydrofolate) 0.000305 M, kcat 0.022 s^-1, concentration(dUMP) 0.0003 M
  5,10-Methylenetetrahydrofolate + dUMP => dTMP + Dihydrofolate; rate law Michaelis-Menten; recombinant; pH 7.4, 22 °C; Km(dUMP) 3e-06 M, concentration(dUMP) 0 to 0.0001 M, concentration(5,10-Methylenetetrahydrofolate) 0.0001 M, kcat 5.5 s^-1, kcat/Km(dUMP) 1.9e+06 M^-1 s^-1, concentration(unknown compound) 1.5e-06 M
  5,10-Methylenetetrahydrofolate + dUMP => Dihydrofolate + dTMP; kcat 0.46 s^-1, Km(dUMP) 2.3e-05 M, kcat/Km(dUMP) 2e+04 M^-1 s^-1, concentration(Enzyme) 1.5e-06 M, concentration(dUMP) 0 to 0.0001 M, concentration(5,10-Methylenetetrahydrofolate) 0.0001 M
  5,10-Methylenetetrahydrofolate + dUMP => Dihydrofolate + dTMP; concentration(Enzyme) 1.5e-06 M, kcat/Km(dUMP) 1.3e+04 M^-1 s^-1, kcat 0.28 s^-1, concentration(dUMP) 0 to 0.0001 M, concentration(5,10-Methylenetetrahydrofolate) 0.0001 M, Km(dUMP) 2.2e-05 M
  5,10-Methylenetetrahydrofolate + dUMP => dTMP + Dihydrofolate; concentration(Enzyme) 1.5e-06 M, kcat/Km(dUMP) 3400 M^-1 s^-1, kcat 0.034 s^-1, concentration(dUMP) 0 to 0.0001 M, Km(dUMP) 1e-05 M, concentration(5,10-Methylenetetrahydrofolate) 0.0001 M
  dUMP + 5,10-Methylenetetrahydrofolate => dTMP + Dihydrofolate; kcat/Km(dUMP) 4500 M^-1 s^-1, concentration(5,10-Methylenetetrahydrofolate) 0.0002 M, concentration(Enzyme) 3.6e-06 M, kcat 0.045 s^-1, Km(dUMP) 1e-05 M, concentration(dUMP) 0 to 0.0003 M
  dUMP + 5,10-Methylenetetrahydrofolate => Dihydrofolate + dTMP; kcat/Km(dUMP) 2700 M^-1 s^-1, concentration(dUMP) 0 to 0.0003 M, kcat 0.078 s^-1, concentration(Enzyme) 3.6e-06 M, Km(dUMP) 2.9e-05 M, concentration(5,10-Methylenetetrahydrofolate) 0.0002 M
  5,10-Methylenetetrahydrofolate + dUMP => dTMP + Dihydrofolate; kcat/Km(dUMP) 3700 M^-1 s^-1, Km(dUMP) 6e-06 M, concentration(Enzyme) 3.6e-06 M, concentration(5,10-Methylenetetrahydrofolate) 0.0002 M, kcat 0.022 s^-1, concentration(dUMP) 0 to 0.0003 M
Lactobacillus casei: thymidylate synthase (EC 2.1.1.45), thyA (P00469). Source: A novel dCMP methylase by engineering thymidylate synthase (PMID 9398324).
  5,10-Methylenetetrahydrofolate + dUMP => dTMP + Dihydrofolate; cofactor Mg2+; rate law Michaelis-Menten; pH 7.4; concentration(Mg2+) 0.025 M, Km(dUMP) 7e-06 M, concentration(unknown compound) 3e-06 M, concentration(dUMP) 0.0002 M, kcat/Km(dUMP) 1.1e+06 M^-1 s^-1, kcat 8 s^-1
  dUMP + 5,10-Methylenetetrahydrofolate => Dihydrofolate + dTMP; cofactor Mg2+; rate law Michaelis-Menten; pH 7.4; concentration(5,10-Methylenetetrahydrofolate) 0.0002 M, kcat 8 s^-1, Km(5,10-Methylenetetrahydrofolate) 1.8e-05 M, concentration(unknown compound) 3e-06 M, concentration(Mg2+) 0.025 M, kcat/Km(5,10-Methylenetetrahydrofolate) 3.4e+05 M^-1 s^-1
  dUMP + 5,10-Methylenetetrahydrofolate => dTMP + Dihydrofolate; cofactor Mg2+; concentration(Enzyme) 5e-06 to 1.3e-05 M, concentration(dUMP) 0.0001 to 0.003 M, concentration(Mg2+) 0.025 M, Km(dUMP) 0.00028 M, concentration(5,10-Methylenetetrahydrofolate) 0.0006 M, unknown(dUMP) 6.8 M^-1 s^-1, kcat 0.0019 s^-1
  5,10-Methylenetetrahydrofolate + dUMP => dTMP + Dihydrofolate; cofactor Mg2+; concentration(Mg2+) 0.025 M, kcat 0.0007 s^-1, unknown(dUMP) 1.5 M^-1 s^-1, Km(dUMP) 0.00047 M, concentration(dUMP) 0.0001 to 0.003 M, concentration(5,10-Methylenetetrahydrofolate) 0.0006 M, concentration(Enzyme) 5e-06 to 1.3e-05 M
Leishmania major: thymidylate synthase (EC 2.1.1.45), LmjF06.0860 (P07382). Source: A stable binary complex between Leishmania major thymidylate synthase and the substrate deoxyuridylate. A slow-binding interaction (PMID 3597407).
  dUMP + 5,10-Methylenetetrahydrofolate => Dihydrofolate + dTMP; pH 7.8, 25 °C; concentration(dUMP) 2.5e-07 to 1.7e-05 M, kcat 3 s^-1, Kd(dUMP) 1e-06 M, rate const. 0.00023 ± 3e-05 s^-1, rate const. 0.0035 s^-1, Keq 1e-07 M
Leishmania major: thymidylate synthase (EC 2.1.1.45), LmjF06.0860 (P07382). Source: Isolation and characterization of a mutant dihydrofolate reductase-thymidylate synthase from methotrexate-resistant Leishmania cells (PMID 8144647).
  dUMP + 5,10-Methylenetetrahydrofolate => dTMP + Dihydrofolate; tissue promastigote; recombinant; pH 7.4, 25 °C; kcat 5.8 ± 0.9 s^-1, Km(5,10-Methylenetetrahydrofolate) 7.9e-05 ± 5e-06 M, Km(dUMP) 7e-06 ± 6e-07 M
  5,10-Methylenetetrahydrofolate + dUMP => Dihydrofolate + dTMP; tissue promastigote; Km(dUMP) 6.5e-06 ± 9e-07 M, kcat 5.5 ± 0.7 s^-1, Km(5,10-Methylenetetrahydrofolate) 9.6e-05 ± 6e-06 M
Leishmania tropica: thymidylate synthase (EC 2.1.1.45).
  5,10-Methylenetetrahydrofolate + dUMP => dTMP + Dihydrofolate; rate law Michaelis-Menten; pH 7.8, 25 °C; Km(5,10-Methylenetetrahydrofolate) 3.5e-05 ± 4e-06 M, concentration(dUMP) 0.0001 M
  5,10-Methylenetetrahydrofolate + dUMP => dTMP + Dihydrofolate; rate law Inhibition; pH 7.8, 25 °C; concentration(unknown compound) 2e-09 to 6e-09 M, concentration(5,10-Methylenetetrahydrofolate) 0.00024 M, Ki(5-Fluoro-dUMP) 3e-10 ± 1e-10 M
Leishmania tropica: thymidylate synthase (EC 2.1.1.45). Source: Purification and characterization of the bifunctional thymidylate synthetase-dihydrofolate reductase from methotrexate-resistant Leishmania tropica (PMID 3922404).
  5,10-Methylenetetrahydrofolate + dUMP => Dihydrofolate + dTMP; rate law Michaelis-Menten; pH 7.8, 25 °C; Km(dUMP) 4.7e-06 ± 9e-07 M, concentration(5,10-Methylenetetrahydrofolate) 0.0017 M
  5,10-Methylenetetrahydrofolate + dUMP => Dihydrofolate + dTMP; rate law Michaelis-Menten; pH 7.8, 25 °C; concentration(dUMP) 0.0017 M, Km(5,10-Methylenetetrahydrofolate) 6.5e-05 ± 8e-06 M
Rattus norvegicus: thymidylate synthase (EC 2.1.1.45).
  5,10-Methylenetetrahydrofolate + dUMP => dTMP + Dihydrofolate; rate law Sequential Bi Bi; pH 7.3, 37 °C; Km(5,10-Methylenetetrahydrofolate) 6.5e-05 M, Km(dUMP) 6.8e-06 M, concentration(5,10-Methylenetetrahydrofolate) 2e-05 to 8e-05 M, concentration(dUMP) 3.2e-06 to 8e-06 M, Vmax 8.888e-06 mol s^-1 g^-1
  dUMP + 5,10-Methylenetetrahydrofolate => dTMP + Dihydrofolate; rate law Competitive inhibition; pH 7.3, 37 °C; Km(dUMP) 6.8e-06 M, concentration(dUMP) 3.2e-06 to 8e-06 M, Vmax 8.888e-06 mol s^-1 g^-1, Ki(dTMP) 7e-05 M, concentration(5,10-Methylenetetrahydrofolate) 0.0005 M, concentration(dTMP) 0.0001 to 0.0005 M
  5,10-Methylenetetrahydrofolate + dUMP => dTMP + Dihydrofolate; rate law Noncompetitive inhibition; pH 7.3, 37 °C; Km(5,10-Methylenetetrahydrofolate) 6.5e-05 M, concentration(dUMP) 2.4e-05 M, Ki(dTMP) 0.00024 M, concentration(5,10-Methylenetetrahydrofolate) 2e-05 to 8e-05 M, concentration(dTMP) 0.0001 to 0.0005 M, Vmax 8.888e-06 mol s^-1 g^-1
  5,10-Methylenetetrahydrofolate + dUMP => Dihydrofolate + dTMP; rate law Competitive inhibition; pH 7.3, 37 °C; concentration(5-Fluoro-dUMP) 1e-08 to 1e-07 M, concentration(dUMP) 3.2e-06 to 8e-06 M, concentration(5,10-Methylenetetrahydrofolate) 0.0005 M, Ki(5-Fluoro-dUMP) 5e-09 M, Vmax 8.888e-06 mol s^-1 g^-1, Km(dUMP) 6.8e-06 M
  5,10-Methylenetetrahydrofolate + dUMP => dTMP + Dihydrofolate; rate law Noncompetitive inhibition; pH 7.3, 37 °C; Km(dUMP) 6.8e-06 M, concentration(Methotrexate) 2.5e-05 to 0.0001 M, Vmax 8.888e-06 mol s^-1 g^-1, concentration(dUMP) 3.2e-06 to 8e-06 M, concentration(5,10-Methylenetetrahydrofolate) 0.0005 M, Ki(Methotrexate) 7.3e-05 M
  dUMP + 5,10-Methylenetetrahydrofolate => Dihydrofolate + dTMP; rate law Competitive inhibition; pH 7.3, 37 °C; concentration(dUMP) 2.4e-05 M, Vmax 8.888e-06 mol s^-1 g^-1, Km(5,10-Methylenetetrahydrofolate) 6.5e-05 M, Ki(Methotrexate) 2.3e-05 M, concentration(Methotrexate) 2.5e-05 to 0.0001 M, concentration(5,10-Methylenetetrahydrofolate) 2e-05 to 8e-05 M
  dUMP + 5,10-Methylenetetrahydrofolate => dTMP + Dihydrofolate; rate law Competitive inhibition; pH 7.3, 37 °C; Km(dUMP) 6.8e-06 M, Vmax 8.888e-06 mol s^-1 g^-1, Ki(Cibacron blue 3GA) 1e-07 M, concentration(5,10-Methylenetetrahydrofolate) 0.0005 M, concentration(Cibacron blue 3GA) 1.6e-07 to 6.3e-07 M, concentration(dUMP) 3.2e-06 to 8e-06 M
  5,10-Methylenetetrahydrofolate + dUMP => dTMP + Dihydrofolate; rate law Competitive inhibition; pH 7.3, 37 °C; concentration(Cibacron blue 3GA) 1.6e-07 to 6.3e-07 M, Ki(Cibacron blue 3GA) 2.2e-07 M, concentration(dUMP) 2.4e-05 M, Km(5,10-Methylenetetrahydrofolate) 6.5e-05 M, concentration(5,10-Methylenetetrahydrofolate) 2e-05 to 8e-05 M, Vmax 8.888e-06 mol s^-1 g^-1
Toxoplasma gondii: thymidylate synthase (EC 2.1.1.45), Q07422. Source: Mechanistic characterization of Toxoplasma gondii thymidylate synthase (TS-DHFR)-dihydrofolate reductase. Evidence for a TS intermediate and TS half-sites reactivity (PMID 12192007).
  dUMP + 5,10-Methylenetetrahydrofolate => Dihydrofolate + dTMP; recombinant; pH 7.8, 25 °C; concentration(dUMP) 0.0001 M, Km(5,10-Methylenetetrahydrofolate) 1.7e-05 ± 2e-06 M, concentration(unknown compound) 2.5e-08 M, concentration(5,10-Methylenetetrahydrofolate) 5e-06 to 0.00035 M
Trypanosoma cruzi: thymidylate synthase (EC 2.1.1.45), Q27793. Source: Presence and properties of thymidylate synthase in trypanosomatids (PMID 14696).
  5,10-Methylenetetrahydrofolate + dUMP => dTMP + Dihydrofolate; pH 7.8, 37 °C; concentration(dUMP) 0.0002 M, concentration(unknown compound) 1 mg/ml, Km(dUMP) 5e-05 M, Km(5,10-Methylenetetrahydrofolate) 0.0005 M, concentration(5,10-Methylenetetrahydrofolate) 0.001 M
  dUMP + 5,10-Methylenetetrahydrofolate => Dihydrofolate + dTMP; tissue trypomastigote; inhibited by 5-Fluorodeoxypyrimidine; IC50(5-Fluorodeoxypyrimidine) 0.0002 M
  dUMP + 5,10-Methylenetetrahydrofolate => Dihydrofolate + dTMP; tissue amastigote; inhibited by 5-Fluorodeoxypyrimidine; IC50(5-Fluorodeoxypyrimidine) 8e-05 M
  5,10-Methylenetetrahydrofolate + dUMP => Dihydrofolate + dTMP; inhibited by 5-FU; IC50(5-Fluorouracil) 0.0008 M
  5,10-Methylenetetrahydrofolate + dUMP => Dihydrofolate + dTMP; tissue trypomastigote; inhibited by 5-FU; IC50(5-Fluorouracil) 0.0007 M
  5,10-Methylenetetrahydrofolate + dUMP => dTMP + Dihydrofolate; tissue amastigote; inhibited by 5-FU; IC50(5-Fluorouracil) 0.0007 M
  5,10-Methylenetetrahydrofolate + dUMP => dTMP + Dihydrofolate; inhibited by Aminopterin; IC50(Aminopterin) 0.0003 M
  dUMP + 5,10-Methylenetetrahydrofolate => dTMP + Dihydrofolate; tissue trypomastigote; inhibited by Aminopterin; IC50(Aminopterin) 0.0002 M
  5,10-Methylenetetrahydrofolate + dUMP => Dihydrofolate + dTMP; tissue amastigote; inhibited by Aminopterin; IC50(Aminopterin) 0.0002 M
Trypanosoma cruzi: thymidylate synthase (EC 2.1.1.45), Q27793. Source: Cloning and expression of the dihydrofolate reductase-thymidylate synthase gene from Trypanosoma cruzi (PMID 7969266).
  dUMP + 5,10-Methylenetetrahydrofolate => Dihydrofolate + dTMP; recombinant; pH 7.8, 25 °C; Km(5,10-Methylenetetrahydrofolate) 5.8e-05 ± 5e-06 M, kcat 3.4 ± 0.5 s^-1, concentration(dUMP) 0.0001 M, Km(dUMP) 1.02e-06 ± 5e-08 M, concentration(5,10-Methylenetetrahydrofolate) 0.0002 M

Reaction: 5,10-Methylenetetrahydrofolate + dUMP <-> dTMP + Dihydrofolate (SABIO-RK)